phosphorothiolate (cpd24444) in ModelSEED biochemistry

formula HO3PS, charge -2, mass 114.0; SMILES [O-]P([O-])(O)=S; InChIKey RYYWUUFWQRZTIU-UHFFFAOYSA-L

Synonyms: SPO33-; phosphorothionate; thiophosphate

MetaCyc CPD-3734

Formed in:
- phosphorothiolate [inside] <=> phosphorothiolate [outside] (rxn39189)
- H+ + Selenophosphate + tRNA-Containing-5MeAminoMe-2-ThioU <=> phosphorothiolate + Mnm5Se2U-containing-tRNAs (rxn45095)